Caption: Zn2+-induced mitochondrial dysfunction is a critical and targetable early contributor to ischemic neuronal injury. During ischemia, Zn2+ accumulation in neurons reflects contributions from two primary sources: Zn2+ released from presynaptic vesicles that enters postsynaptic neurons (through Ca-AMPAR and voltage gated Ca2+ channels [VGCC]), and Zn2+ released from MT-III (due to oxidative stress and acidosis) (1). This Zn2+ rapidly enters mitochondria through the mitochondrial Ca2+ uniporter (MCU) (2). An early consequence of mitochondrial Zn2+ accumulation is acute reactive oxygen species (ROS) generation, which can further disrupt cytosolic Zn2+ buffering, resulting in more mitochondrial Zn2+ entry and consequent dysfunction, thereby initiating a feedforward Zn2+-ROS cycle. (3). In addition, Zn2+ can induce delayed activation of NOX, producing more ROS, and possibly further amplifying this Zn2+-ROS cycle (4). This protracted Zn2+ influx into mitochondria triggers mitochondrial permeability transition pore (mPTP) opening, leading to mitochondrial depolarization, swelling, and cytochrome C release (5). These Zn2+ effects on mitochondria (ROS generation and mPTP opening) can activate major downstream events, including direct oxidative damage to proteins and DNA (that can lead to poly(ADP-ribose) polymerase [PARP] activation), activation of the apoptotic pathway via Caspase 3, and activation of p38 MAP (mitogen-activated protein) kinase, promoting the delayed insertionof Kv2.1 K+ channels (6). Furthermore, cytosolic Zn2+, acting through incompletely defined mechanisms, can cause delayed insertion of Ca-AMPAR, further promoting delayed neurodegeneration (7). As these steps are temporally discrete, optimal therapeutic strategies will likely target a combination of them at different time points, as highlighted in timeline.
Paper: Mitochondrial Zn2+ Accumulation: A Potential Trigger of Hippocampal Ischemic Injury. Sung G. Ji, et al. Neuroscientist. 2019 Apr;25(2):126-138. PMC6730558, Figure 4
Pathway figure: Zn2+-induced mitochondrial dysfunction is a critical and targetable early contributor to ischemic neuronal injury
